Exendin-4 (UniProt C6EVG1, HMDBP13661)

Organism: Heloderma suspectum cinctum
Specific function: Venom protein that mimics the incretin hormone glucagon-like peptide 1 (GLP-1). It stimulates insulin synthesis and secretion, protects against beta-cell apoptosis in response to different insults, and promotes beta-cell proliferation It also promotes satiety, reduces food intake, reduces fat deposition, reduces body weight and inhibits gastric emptying. Interacts with GLP-1 receptor (GLP1R). Induces hypotension that is mediated by relaxation of cardiac smooth muscle.
Domains: Hormone_2 (PF00123)

Associated metabolites:
Incretin

Gene Ontology:
Biological process: regulation of blood pressure
Cellular component: extracellular region
Molecular function: toxin activity; hormone activity

References:
PMID 19837656, PMID 8405712